Organism: Borreliella burgdorferi (strain ZS7) (Borrelia burgdorferi)

Sub-pathway: D-fructose 6-phosphate from N-acetylneuraminate
Step 3 of 5: N-acetylmannosamine-6-phosphate 2-epimerase, gene nanE (BbuZS7_0664), UniProt B7J2K0, EC 5.1.3.9
  an N-acyl-D-mannosamine 6-phosphate => an N-acyl-D-glucosamine 6-phosphate [RHEA:23932]
  aldehydo-N-acetyl-D-mannosamine 6-phosphate => N-acetyl-D-glucosamine 6-phosphate [RHEA:25257]
  Evidence for the pathway: by sequence model
Step 5 of 5: Glucosamine-6-phosphate deaminase, gene nagB (BbuZS7_0150), UniProt B7J183, EC 3.5.99.6
  alpha-D-glucosamine 6-phosphate + H2O = beta-D-fructose 6-phosphate + NH4(+) [RHEA:12172]
  Regulation: Allosterically activated by N-acetylglucosamine 6-phosphate (GlcNAc6P).
  Evidence for the pathway: by sequence model

Pathway: N-acetylneuraminate degradation (amino-sugar metabolism) in Borreliella burgdorferi (strain ZS7) (Borrelia burgdorferi).
